Level of organisation: Molecular
Cell type: eukaryotic cell
Component: process gene expression (GO:0010467), action decreased
Upstream events: Activation, AhR; Increase, slincR expression
Downstream events: Facial cartilage structures are reduced in size and morphologically distorted; Altered, Cardiovascular development/function
Taxa (evidence): zebrafish (high), human (high), mouse (high), rat (high)
Life stages: Embryo (high), Development (high)
Sex: Unspecific (high)

Name: Decrease, sox9 expression
Key event 2020, AOP-Wiki

Part of:
- Aryl hydrocarbon receptor activation leading to early life stage mortality via sox9 repression induced impeded craniofacial development (AOP 455, as key event)
- Aryl hydrocarbon receptor activation leading to early life stage mortality via sox9 repression induced cardiovascular toxicity (AOP 456, as key event)

How it works:
- The sox family of proteins are a group of highly conserved transcriptional regulators that are present in most groups of animals from invertebrates and unicellular organisms (Phochanukul and Russell 2010) to the more complex vertebrates.
- Sox proteins are characterized by containing the highly conserved high mobility group (HMG) domain, and around 20 different sox proteins have been discovered in mice and humans to date (Jo et al., 2014).
- Sox9, which is part of the soxE subgroup, was initially discovered as the gene underlying campomelic dysplasia (CD), a haplosufficiency disorder characterized by abnormal chondrogenesis, as well as autosomal XY sex reversal from males to females (Wagner et al., 1994).
- Since then, sox9 has been implicated in several functions such as in chondrogenesis, skeletal development, male gonad genesis, development of mesodermal tissues such as cardiac valves and septa, and pyloric sphincter, in ectoderm development (neural stem cells, gliogenesis, and neural stem cells), in hair follicle stem cells, retinal progenitor cells, and the otic placode, and during endoderm development impacting the pancreas, liver, intestine, and lungs. The developmental functions of sox9 have been comprehensively reviewed (Jo et al., 2014; Kawaguchi 2013; Lee and Saint-Jeannet 2011; Lefebvre and Dvir-Ginzberg 2017).
- Several of sox9’s functions are hypothesized to take place as a result of its role as a repressor of the Wnt/B-catenin signaling pathway. Of note, the canonical Wnt signaling pathway promotes chondrocyte differentiation in a sox9-dependent manner (Yano et al., 2005).
- Sox9b (one of two paralogs of the sox9 gene in zebrafish) is one of the most reduced transcripts in the jaw upon TCDD exposure in zebrafish which causes severe lower jaw defects (Xiong et al., 2008), supporting role of sox9’s repression in craniofacial defects.

How it is measured or detected:
The studies cited in the KE Description used common methods such as RT-qPCR, to measure sox9 expression. It should be noted that the starting level of sox9 expression can be important to determine the magnitude of its repression that is needed to have a significant effect on craniofacial effects (for example), but there still exists a knowledge gap regarding this aspect.